Probable transport protein YifK (yifK, b3795, UniProt P27837)

Organism: Escherichia coli K-12 MG1655
General function: L-amino acid transport
Specific function: Probable amino-acid or metabolite transport protein.

Gene Ontology:
Function: amino acid transmembrane transport; antiporter activity; integral component of plasma membrane; L-alpha-amino acid transmembrane transport; L-amino acid transmembrane transporter activity; L-amino acid transport